His_leader regulon
Shewanella loihica PV-4, RegPrecise 3

Biological process: Histidine biosynthesis
Regulator family: RF00514
Regulog: His_leader - Shewanellaceae
Regulator type: RNA regulatory element
Size: 8 genes in 1 operons
Method: comparative genomics reconstruction; positions are relative to the first gene's start codon

Regulated operons:
- hisG-hisD-hisC-hisB-hisH-hisA-hisF-hisI. Element: CATCATCACCATCAT... at -188 (score 46.8). Genes: hisG (Shew_2197): ATP phosphoribosyltransferase (EC 2.4.2.17); hisD (Shew_2198): Histidinol dehydrogenase (EC 1.1.1.23); hisC (Shew_2199): Histidinol-phosphate aminotransferase (EC 2.6.1.9); hisB (Shew_2200): Histidinol-phosphatase (EC 3.1.3.15) / Imidazoleglycerol-phosphate dehydratase (EC 4.2.1.19); hisH (Shew_2201): Imidazole glycerol phosphate synthase amidotransferase subunit (EC 2.4.2.-); hisA (Shew_2202): Phosphoribosylformimino-5-aminoimidazole carboxamide ribotide isomerase (EC 5.3.1.16); hisF (Shew_2203): Imidazole glycerol phosphate synthase cyclase subunit (EC 4.1.3.-); hisI (Shew_2204): Phosphoribosyl-AMP cyclohydrolase (EC 3.5.4.19) / Phosphoribosyl-ATP pyrophosphatase (EC 3.6.1.31).
